AKT3: pathway-derived functional interactions
Reactome functional interaction network. Organism: Homo sapiens.

- AKT3 acts on [catalysis] FOXO3, HTT, MDM2, MTOR, TBX3.
- AKT3 inhibits (-) [inhibition] GSK3A, PPP2CA, PPP2CB, PPP2R2A, PPP2R2B, PPP2R5A, PPP2R5B, PPP2R5D, PPP2R5E, RAF1.
- AKT3 is acted on by [activation, catalysis] PDPK1.
- AKT3 is acted on by [catalysis] ERBB2, ERBB4, FGFR1, FGFR2, FGFR3, FGFR4, FRS2, GAB1, GAB2, GAB3, PIK3CB, PLCG1, RASA1, RASAL2, SHC3, SOS1, SOS2, STAT1, STAT4, STAT5A, STAT5B, STAT6.
- AKT3 is functionally linked, without direction, to [catalysis, inhibition] GSK3B.
- AKT3 is functionally linked, without direction, to [same reaction] YWHAB, YWHAG, YWHAQ.